beta-alanine biosynthesis (via uracil or L-aspartate) (Dmel)
GO-CAM causal activity model. Organism: Drosophila melanogaster.
Gene products: Adc, CRMP, pyd3, su(r)

Activities:
1. dihydropyrimidine dehydrogenase (NADP+) activity, enabled by su(r) [GO_REF:0000024]
   uracil => 5,6-dihydrouracil [GO_REF:0000024]
   occurs in: cytosol [GO_REF:0000033]
   part of: beta-alanine biosynthetic process [PMID 16361227]

2. dihydropyrimidinase activity, enabled by CRMP [PMID 22649077]
   5,6-dihydrouracil => N-carbamoyl-beta-alaninate
   occurs in: cytosol [GO_REF:0000033]
   part of: beta-alanine biosynthetic process [PMID 16361227]

3. beta-ureidopropionase activity, enabled by pyd3 [PMID 18448119]
   N-carbamoyl-beta-alaninate => beta-alanine zwitterion [PMID 18448119]
   occurs in: cytoplasm [PMID 26896675]
   part of: beta-alanine biosynthetic process [PMID 28562601]

4. aspartate 1-decarboxylase activity, enabled by Adc [PMID 22685715]
   L-aspartate(1-) => beta-alanine zwitterion [PMID 22685715]
   occurs in: cytoplasm [GO_REF:0000033]
   part of: beta-alanine biosynthetic process [PMID 15878647]